EC 2.3.1.26: sterol O-acyltransferase (BRENDA) (part 2 of 13)
Reaction: acyl-CoA + cholesterol = CoA + cholesterol ester

Protein (continued):
- Soat2 (O88908); Mus musculus [Bell 2006, Zhang 2014, Warrier 2016, Lopez 2018]
- Soat2 (O88908), Soat1 (Q61263) (Soat2 (O88908): SOAT2 or ACAT2; Soat1 (Q61263): SOAT1 or ACAT1); Mus musculus [Rogers 2015]
- Soat2 (O88908), Soat1 (Q61263) (Soat2 (O88908): isoform ACAT2; Soat1 (Q61263): isoform ACAT1); Mus musculus [Chen 2009]

Reaction and mechanism:
- a long-chain acyl-CoA + a sterol = CoA + a long-chain 3-hydroxysterol ester (mechanism, a histidine is implicated in the catalytic mechanism of the enzyme); Oryctolagus cuniculus [Kinnunen 1988]

Natural substrates and products:
- hepatic ACAT2 plays a critical role in driving the production of atherogenic lipoproteins; Mus musculus [Bell 2006]
- the enzyme contains two different binding sites for steroidal molecules. In addition to cholesterol, other sterols that possess the 3-beta OH at C-3, including pregnenolone, oxysterols such as 24(S)-hydroxycholesterol and 27-hydroxycholesterol, etc., and various plant sterols, can all be ACAT substrates. Pregnenolone can only be an ACAT substrate because it lacks the iso-octyl side chain required to be an ACAT activator. The unnatural cholesterol analogs epi-cholesterol (with 3-alpha OH in steroid ring B) and ent-cholesterol (the mirror image of cholesterol) contain the iso-octyl side chain but do not have the 3-beta OH at C-3. Thus, they can only serve as activators and cannot serve as substrates; Homo sapiens, Mus musculus [Rogers 2015]
- two closely related enzymes identified that catalyse the esterification of cholesterol using acyl-CoA substrates, namely ACAT1 and ACAT2, the orientation of ACAT2 in the endoplasmic reticulum membrane, in addition to its expression only in liver and intestine, suggests that this enzyme may have as a primary function, the secretion of cholesteryl esters into apolipoprotein B-containing lipoproteins; Platyrrhini [Anderson 1998, Lee 2000]
- acyl-CoA + cholesterol -> CoA + cholesterol ester; Homo sapiens, Mammalia, Cricetulus griseus, Mus musculus, Rattus norvegicus, Mesocricetus auratus, Chlorocebus aethiops, Chlorocebus sabaeus, Oryctolagus cuniculus, Mus musculus C57BL/6 [Park 2007, Benfatti 2007, Ohshiro 2007, Song 2008, Fujiwara 2007, Parini 2008, Terasaka 2007, Ikenoya 2007, Pramfalk 2007, An 2007, Kitamura 2007, Lee 2008, Hans 2008, Adameova 2007, An 2008, Vojtassakova 2007, Das 2008a, Choi 2007, He 2007, Das 2008b, Takahashi 2008, Miike 2008, Rho 2007, Ohtawa 2013a, Ohtawa 2013b]
- acyl-CoA + cholesterol -> CoA + cholesterol ester; further papers [Ohtawa 2013c, Zhang 2014, Tomita 2014, Warrier 2016, Zhan 2015]
- acyl-CoA + cholesterol -> CoA + cholesterol ester (ACAT-1 plays an important role in the formation of macrophage-derived foam cells in atherosclerotic lesions); Homo sapiens [Suguro 2006]
- long-chain fatty acyl-CoA + cholesterol -> CoA + cholesteryl long-chain fatty acyl ester; Sus scrofa, Cricetulus griseus, Cavia porcellus, Mus musculus, Homo sapiens, Rattus norvegicus, Oryctolagus cuniculus, Platyrrhini, Columba sp. [Becker 1994, Chang 1997, Anderson 1998, Lee 2000]
- long-chain fatty acyl-CoA + cholesterol -> CoA + cholesteryl long-chain fatty acyl ester (may play an important role in regulation of the accumulation of cholesterol esters within smooth muscle cells of the artery wall during atherogenesis and in synthesis of cholesterol esters during hepatic very low-density lipoprotein synthesis and secretion); Cricetulus griseus, Cavia porcellus, Mus musculus, Homo sapiens, Rattus norvegicus, Sus scrofa, Oryctolagus cuniculus, Platyrrhini, Columba sp. [Chang 1983]
- long-chain fatty acyl-CoA + cholesterol -> CoA + cholesteryl long-chain fatty acyl ester (responsible for cellular synthesis of cholesterol esters in various cell types); Cricetulus griseus, Cavia porcellus, Mus musculus, Homo sapiens, Rattus norvegicus, Sus scrofa, Oryctolagus cuniculus, Platyrrhini, Columba sp. [Chang 1983, Tabas 1990]
- long-chain fatty acyl-CoA + cholesterol -> CoA + cholesteryl long-chain fatty acyl ester (role in lipoprotein metabolism and atherogenesis); Rattus norvegicus [Tabas 1990]
- long-chain fatty acyl-CoA + cholesterol -> CoA + cholesteryl long-chain fatty acyl ester (the enzyme is relevant for cellular cholesterol esterification in vivo, the regulation in human mononuclear phagocytes indicates that the enzyme is also involved in foam cell formation during early atherogenesis); Homo sapiens [Becker 1994]
- long-chain fatty acyl-CoA + cholesterol -> CoA + cholesteryl long-chain fatty acyl ester (the enzyme plays an important role in maintenance of hepatic cholesterol homeostasis); Rattus norvegicus, Rattus norvegicus male Sprague-Dawley [Erickson 1980]
- long-chain fatty acyl-CoA + cholesterol -> CoA + cholesteryl long-chain fatty acyl ester (the high activity of intestinal enzyme renders it possible that the enzyme plays a role in cholesterol absorption); Homo sapiens [Helgerud 1981]
- oleoyl-CoA + cholesterol -> CoA + cholesterol oleate; Mus musculus, Homo sapiens, Mus musculus C57BL/6 [Zhang 2014, Tomita 2014]

Substrates and products:
- 3-epicholesterol is not a substrate, indicating a requirement for a 3beta-hydroxyl group; Rattus norvegicus, Rattus norvegicus male Sprague-Dawley [Chang 1983, Tavani 1982]
- ACAT2 plays an important role in intestinal cholesterol absorption; Homo sapiens [Song 2006]
- NBD22-steryl ester fluorescence assay; Homo sapiens [Zhan 2015]
- a part of the substrate selectivity may be due to the presence of acyl-CoA hydrolase in the microsomal preparations. For this enzyme, the preferred substrate is palmitoyl-CoA which is hydrolysed about 8times faster than oleoyl-CoA; Rattus norvegicus [Billheimer 1985]
- campesterol is a poor substrate, indicating the alkyl side chain plays an important role in the enzyme reaction; Rattus norvegicus, Rattus norvegicus male Sprague-Dawley [Chang 1983, Tavani 1982]
- enzyme activity is regulated by the acyl-CoA binding protein ACBP; Homo sapiens [Kerkhoff 1997]
- investigations into the sterol specificity of the enzyme; Rattus norvegicus [Billheimer 1985]
- isoform ACAT2 displays significantly greater selectivity for cholesterol compared with sitosterol than ACAT1; Chlorocebus aethiops [Temel 2003]
- maximal ester formation is obtained when the longest chain on C-20 has five carbons and either an increase or decrease in the number of carbons reduce the amount of ester formed; Rattus norvegicus, Rattus norvegicus male Sprague-Dawley [Tavani 1982]
- oleic acid is not incorporated into cholesterol esters by placental microsomes even in the presence of ATP, CoA and MgCl2; Homo sapiens [Simpson 1980]
- sitosterol, stigmasterol, ergosterol, lanosterol, cycloartenol are not substrates; Rattus norvegicus, Rattus norvegicus male Sprague-Dawley [Chang 1983, Tavani 1982]
- stereochemistry of 3-hydroxyl group at steroid ring is a critical structural feature for ACAT1 isoform; Homo sapiens [Liu 2005]
- structural requirements of sterol substrate; Rattus norvegicus, Rattus norvegicus male Sprague-Dawley [Tavani 1982]
- the enzyme has a broad substrate specificity for sterols and acyl-CoAs; Saccharomyces cerevisiae [Taketani 1979]
- very poor substrates: 7-ketocholesterol, 7beta-hydroxycholesterol, 5beta,6beta-epoxycholesterol, 24(S),25-epoxycholesterol; Homo sapiens [Zhang 2003]
- when assayed in reconstituted liposomes or in mixed micelles, the purified recombinant enzyme responds to cholesterol as its substrate in a sigmoidal manner. When pregnenolone and cholesterol (or other sterol analogues) are both present, binding of cholesterol at site A causes conformational changes, enabling the enzyme to increase the rate of esterification reaction much more efficiently; Homo sapiens [Rogers 2015]
- acetyl-CoA + cholesterol -> CoA + cholesteryl acetate (16% of the activity with oleoyl-CoA); Saccharomyces cerevisiae [Taketani 1979]
- acyl-CoA + 24(S)-hydroxycholesterol -> CoA + acyl (24S)-24-hydroxycholesterol; Homo sapiens [Rogers 2015]
- acyl-CoA + cholesterol -> CoA + cholesterol ester; Homo sapiens, Rattus norvegicus, Sus scrofa, Saccharomyces cerevisiae, Helicoverpa zea, Cricetulus griseus, Cavia porcellus, Mus musculus, Oryctolagus cuniculus, Platyrrhini, Columba sp., Rattus norvegicus male Sprague-Dawley, Rattus norvegicus male Wistar, Gallus gallus, Bos taurus [Billheimer 1985, Chang 1983, Tabas 1990, Simpson 1980, Miller 1987, Doolittle 1982a, Kinnunen 1988, Helgerud 1981, Erickson 1980, Balasubramaniam 1978, Marco 1986, Brecher 1980, Suckling 1983, Doolittle 1982b, Kaduce 1978, Rogers 2012]
- acyl-CoA + cholesterol -> CoA + cholesterol ester (acyl-CoA derivatives can be replaced by ATP, Mg2+, CoA and fatty acids, in-situ production of acyl-CoA); Rattus norvegicus, Saccharomyces cerevisiae [Sgoutas 1970, Taketani 1979]
- acyl-CoA + cholesterol -> CoA + cholesterol ester (cholesterol is the preferred acceptor substrate); Homo sapiens, Mus musculus [Rogers 2015]
- acyl-CoA + cholesterol -> CoA + cholesterol ester (cholesterol is the preferred acceptor substrate, and for ACAT1, the preferred fatty acyl-CoA is oleoyl coenzyme A); Homo sapiens, Mus musculus [Rogers 2015]
- acyl-CoA + cholesterol -> CoA + cholesterol ester (product: esterification of 3beta-hydroxy group); Rattus norvegicus [Tavani 1982]
- acyl-CoA + cholesterol -> CoA + cholesterol ester (the animal enzyme is highly specific for transfer of acyl groups with a single cis-double-bond 9 carbon atoms distant from the carboxyl group); Rattus norvegicus [Sgoutas 1970]
- acyl-CoA + pregnenolone -> CoA + pregnenolyl 3-O-acyl ester; Homo sapiens, Mus musculus [Rogers 2015]
- docosahexaenoyl-CoA + cholesterol -> CoA + cholesteryl docosahexaenoate (rate of cholesteryl ester formation is faster and more cholesteryl ester is formed with oleic acid compared to docosahexanoic acid. Docosahexanoic acid substantially reduces cholesteryl ester formation when given in combination with oleic acid); Homo sapiens [Antalis 2009]
- elaidoyl-CoA + cholesterol -> CoA + cholesteryl elaidate; Rattus norvegicus [Sgoutas 1970]
- lauroyl-CoA + cholesterol -> CoA + cholesteryl laurate (62% of the activity with oleoyl-CoA); Saccharomyces cerevisiae [Taketani 1979]
- linelaidoyl-CoA + cholesterol -> CoA + cholesteryl linelaidate; Rattus norvegicus [Sgoutas 1970]
- linoleoyl-CoA + cholesterol -> CoA + cholesteryl linoleate; Rattus norvegicus [Sgoutas 1970, Billheimer 1985, Chang 1983]
- myristoyl-CoA + cholesterol -> CoA + cholesteryl myristate (37% of the activity with oleoyl-CoA); Saccharomyces cerevisiae [Taketani 1979]
- oleoyl-CoA + 4alpha-methylcholest-7-en-3beta-ol -> CoA + (3beta,4alpha)-4-methylcholest-7-en-3-yl (9Z)-octadec-9-enoate; Rattus norvegicus [Tavani 1982]
- oleoyl-CoA + 4alpha-methylcholest-7-en-3beta-ol -> CoA + 4alpha-methylcholest-7-en 3-oleate; Rattus norvegicus [Chang 1983, Tavani 1982]
- oleoyl-CoA + 5alpha,6alpha-epoxycholesterol -> CoA + 5alpha,6alpha-epoxycholesteryl oleate (activity comparable to cholesterol); Homo sapiens [Zhang 2003]
- oleoyl-CoA + 5alpha-cholest-8(14)-en-3beta-ol-15-one -> CoA + 15-oxo-5alpha-cholest-8(14)-en-3beta-yl (9Z)-octadec-9-enoate; Rattus norvegicus, Rattus norvegicus male Sprague-Dawley [Miller 1987]
- oleoyl-CoA + 5alpha-cholest-8(14)-en-3beta-ol-15-one -> CoA + oleate ester of 5alpha-cholest-8(14)-en-3beta-ol-15-one; Rattus norvegicus, Rattus norvegicus male Sprague-Dawley [Miller 1987]
- oleoyl-CoA + 7alpha-hydroxycholesterol -> CoA + 7alpha-hydroxycholesteryl oleate (activity comparable to cholesterol); Homo sapiens [Zhang 2003]
- oleoyl-CoA + campesterol -> CoA + campesteryl oleate (20% of the activity with cholesterol); Rattus norvegicus [Tavani 1982]
- oleoyl-CoA + campesterol -> CoA + campesteryl oleate (campesterol is a poor substrate); Rattus norvegicus [Chang 1983]
- oleoyl-CoA + cholest-4-en-3beta-ol -> CoA + cholest-4-en 3-oleate (low activity); Rattus norvegicus [Chang 1983, Tavani 1982]
- oleoyl-CoA + cholestanol -> CoA + cholestanyl oleate; Rattus norvegicus [Tavani 1982]
- oleoyl-CoA + cholestanol -> CoA + cholestanyl oleate (cholestanol is esterified by the enzyme at almost the same rate as cholesterol); Rattus norvegicus [Chang 1983]
- oleoyl-CoA + cholesterol -> ? (ACAT activity assay); Homo sapiens [Park 2007, He 2007]
- oleoyl-CoA + cholesterol -> ? (activity assay); Homo sapiens, Rattus norvegicus, Chlorocebus aethiops, Oryctolagus cuniculus [Terasaka 2007, Ikenoya 2007, Lee 2008, Das 2008a, Choi 2007, Das 2008b, Takahashi 2008, Rho 2007]
- oleoyl-CoA + cholesterol -> CoA + cholesterol oleate; Rattus norvegicus, Homo sapiens, Chlorocebus aethiops [Gelain 2006, Iwasaki 2017, Ohshiro 2017]
- oleoyl-CoA + cholesterol -> CoA + cholesteryl oleate; Homo sapiens, Sus scrofa, Mus musculus, Oryctolagus cuniculus, Platyrrhini, Rattus norvegicus, Rattus norvegicus male Sprague-Dawley, Rattus norvegicus male Wistar, Saccharomyces cerevisiae, Alligator mississippiensis, Candida albicans, Chlorocebus aethiops [Billheimer 1985, Chang 1983, Simpson 1980, Miller 1987, Kinnunen 1988, Helgerud 1981, Erickson 1980, Balasubramaniam 1978, Brecher 1980, Becker 1994, Cheng 1995, Uelmen 1995, Yu 1996, Bhuvaneswaran 1997, Kerkhoff 1997, Matsuda 1998, Vajda 1999, Lee 2000, Lu 2002, Kim 2004, Liu 2005, Zhang 2003, Temel 2003, Im 2006, Suguro 2006]
- oleoyl-CoA + cholesterol -> CoA + cholesteryl oleate; further papers [Park 2007, An 2006, Das 2008a, Ohta 2010]
- oleoyl-CoA + cholesterol -> CoA + cholesteryl oleate (activity assay); Homo sapiens, Chlorocebus sabaeus [Terasaka 2007, Lee 2008, Das 2008b]
- oleoyl-CoA + cholesterol -> CoA + cholesteryl oleate (cholesterol is the preferred acceptor substrate, and for ACAT1, the preferred fatty acyl-CoA is oleoyl coenzyme A); Homo sapiens, Mus musculus [Rogers 2015]
- oleoyl-CoA + cholesterol -> CoA + cholesteryl oleate (highest activity); Rattus norvegicus, Saccharomyces cerevisiae [Sgoutas 1970, Taketani 1979, Billheimer 1985, Chang 1983, Tavani 1982]
- oleoyl-CoA + cholesterol -> CoA + cholesteryl oleate (intrinsic fluorescence spectroscopy is used to study the binding between the enzyme and its substrates in CHAPS/phospholipid mixed micelles. Results show that oleoyl-CoA binds to ACAT1 with Kd=1.9 µM and elicits significant structural changes of the protein as manifested by the significantly positive changes in its fluorescence spectrum); Homo sapiens [Chang 2010]
- oleoyl-CoA + cholesterol -> CoA + cholesteryl oleate (rate of cholesteryl ester formation is faster and more cholesteryl ester is formed with oleic acid compared to docosahexanoic acid. Docosahexanoic acid substantially reduces cholesteryl ester formation when given in combination with oleic acid); Homo sapiens [Antalis 2009]
- oleoyl-CoA + cholesterol -> CoA + cholesteryl oleate (recombinant enzyme); Homo sapiens [Yu 1996]
- oleoyl-CoA + cholesterol -> CoA + cholesteryl oleate (the dimeric enzyme responds to cholesterol in essentially the same manner as the tetrameric enzyme); Homo sapiens [Yu 2002]
- oleoyl-CoA + desmosterol -> CoA + desmosteryl oleate; Rattus norvegicus [Chang 1983]
- oleoyl-CoA + desmosterol -> CoA + desmosteryl oleate (62% of the activity with cholesterol); Rattus norvegicus [Tavani 1982]
- oleoyl-CoA + episterol -> CoA + episteryl oleate (62% of the activity with cholesterol); Saccharomyces cerevisiae [Taketani 1979]
- oleoyl-CoA + ergosterol -> CoA + ergosteryl oleate; Homo sapiens, Saccharomyces cerevisiae [Billheimer 1985]
- oleoyl-CoA + ergosterol -> CoA + ergosteryl oleate (147% of the activity with cholesterol); Saccharomyces cerevisiae [Taketani 1979]
- oleoyl-CoA + ergosterol -> CoA + ergosteryl oleate (53% of the activity with cholesterol); Candida albicans [Kim 2004]
- oleoyl-CoA + ergosterol -> CoA + ergosteryl oleate (endogenous ergosterol as substrate or exogenous ergosterol in the form of ergosterol/phosphatidylcholine vesicles as substrate); Saccharomyces cerevisiae [Yu 1996]
- oleoyl-CoA + ergosterol -> CoA + ergosteryl oleate (recombinant enzyme: restores ergosteryl oleate formation in vivo to only approximately 8% of that catalysed by yeast enzyme in wild-type cells); Homo sapiens [Yu 1996]
- oleoyl-CoA + fecosterol -> CoA + fecosteryl oleate (48% of the activity with cholesterol); Saccharomyces cerevisiae [Taketani 1979]
- oleoyl-CoA + lanosterol -> CoA + lanosteryl oleate (65% of the activity with cholesterol); Saccharomyces cerevisiae [Taketani 1979]
- oleoyl-CoA + lathosterol -> CoA + lathosteryl oleate; Rattus norvegicus [Chang 1983]
- oleoyl-CoA + lathosterol -> CoA + lathosteryl oleate (41% of the activity with cholesterol); Rattus norvegicus [Tavani 1982]
- oleoyl-CoA + sitosterol -> CoA + sitosteryl oleate; Homo sapiens, Chlorocebus aethiops [Liu 2005, Temel 2003]
- oleoyl-CoA + zymosterol -> CoA + zymosteryl oleate (93% of the activity with cholesterol); Saccharomyces cerevisiae [Taketani 1979]

References:
[Sgoutas 1970] Sgoutas, D.S. Effect of geometry and position of ethylenic bond upon acyl coenzyme A: cholesterol-O-acyltransferase (1970), Biochemistry, 9, 1826-1833.
[Taketani 1979] Taketani, S.; Nishino, T.; Katsuki, H. Characterization of sterol-ester synthetase in Saccharomyces cerevisiae (1979), Biochim. Biophys. Acta, 575, 148-155.
[Billheimer 1985] Billheimer, J.T. Cholesterol acyltransferase (1985), Methods Enzymol., 111, 286-293.
[Chang 1983] Chang, T.Y.; Doolittle, G.M. Acyl coenzyme A:cholesterol O-acyltransferase (1983), The Enzymes, 3rd Ed. (Boyer, P. D. , ed. ), 16, 523-539.
[Tabas 1990] Tabas, I.; Chen, L.L.; Clader, J.W.; McPhail, A.T.; Burnett, D.A.; Bartner, P.; Das, P.R.; Pramanik, B.N.; Puar, M.S.; Feinmark, S.J.; Zipkin, R.E.; Boykow, G.; Vita, G.; Tall, A.R. Rabbit and human liver contain a novel pentacyclic triterpene ester with acyl-CoA:cholesterol acyltransferase inhibitory activity (1990), J. Biol. Chem., 265, 8042-8051.
[Simpson 1980] Simpson, E.R.; Burkhart, M.F. Acyl CoA:cholesterol acyl transferase activity in human placental microsomes: inhibition by progesterone (1980), Arch. Biochem. Biophys., 200, 79-85.
[Miller 1987] Miller, L.R.; Needleman, D.H.; Brabson, J.S.; Wang, K.S.; Schroepfer, G.J. 5alpha-Cholest-8(14)-en-3beta-ol-15-one. A competitive substrate for acyl coenzyme A: cholesterol acyl transferase (1987), Biochem. Biophys. Res. Commun., 148, 934-940.
[Tavani 1982] Tavani, D.M.; Nes, W.R.; Billheimer, J.T. The sterol substrate specificity of acyl CoA:cholesterol acyltransferase from rat liver (1982), J. Lipid Res., 23, 774-781.
[Doolittle 1982a] Doolittle, G.M.; Chang, T.Y. Solubilization, partial purification, and reconstitution in phosphatidylcholine-cholesterol liposomes of acyl-CoA:cholesterol acyltransferase (1982), Biochemistry, 21, 674-679.
[Kinnunen 1988] Kinnunen, P.M.; DeMichele, A.; Lange, L.G. Chemical modification of acyl-CoA:cholesterol O-acyltransferase. 1. Identification of acyl-CoA:cholesterol O-acyltransferase subtypes by differential diethyl pyrocarbonate sensitivity (1988), Biochemistry, 27, 7344-7350.
[Helgerud 1981] Helgerud, P.; Saarem, K.; Norum, K.R. Acyl-CoA:cholesterol acyltransferase in human small intestine: its activity and some properties of the enzymic reaction (1981), J. Lipid Res., 22, 271-277.
[Erickson 1980] Erickson, S.K.; Shrewsbury, M.A.; Brooks, C.; Meyer, D.J. Rat liver acyl-coenzyme A:cholesterol acyltransferase: its regulation in vivo and some of its properties in vitro (1980), J. Lipid Res., 21, 930-941.
[Balasubramaniam 1978] Balasubramaniam, S.; Venkatesan, S.; Mitropoulos, K.A.; Peters, T.J. The submicrosomal localization of acyl-coenzyme A-cholesterol acyltransferase and its substrate, and of cholesteryl esters in rat liver (1978), Biochem. J., 174, 863-872.
[Marco 1986] Marco, C.; Morillas, L.G.; Garcia-Peregrin, E. Acyl coenzyme A:cholesterol acyltransferase in neonatal chick brain (1986), Biochim. Biophys. Acta, 875, 599-604.
[Brecher 1980] Brecher, P.; Chan, C.T. Properties of acyl-CoA:cholesterol O-acyltransferase in aortic microsomes from atherosclerotic rabbits (1980), Biochim. Biophys. Acta, 617, 458-471.
[Suckling 1983] Suckling, K.E.; Tocher, D.R.; Smellie, C.G.; Boyd, G.S. In vitro regulation of bovine adrenal cortical acyl-CoA: cholesterol acyltransferase and comparison with the rat liver enzyme (1983), Biochim. Biophys. Acta, 753, 422-429.
[Doolittle 1982b] Doolittle, G.M.; Chang, T.Y. Acyl-CoA:cholesterol acyltransferase in Chinese hamster ovary cells. Enzyme activity determined after reconstitution in phospholipid/cholesterol liposomes (1982), Biochim. Biophys. Acta, 713, 529-537.
[Kaduce 1978] Kaduce, T.L.; Schmidt, R.W.; Spector, A.A. Acylcoenzyme A:cholesterol acyltransferase activity: solubilization and reconstitution in liposomes (1978), Biochem. Biophys. Res. Commun., 81, 462-468.
[Becker 1994] Becker, A.; Böttcher, A.; Lackner, K.J.; Fehringer, P.; Notka, F.; Aslanidis, C.; Schmitz, G. Purification, cloning, and expression of a human enzyme with acyl coenzyme A:cholesterol acyltransferase activity, which is identical to liver carboxylesterase (1994), Arterioscler. Thromb., 14, 1346-1355.
[Cheng 1995] Cheng, D.; Chang C.C.Y.; Qu, X.; Chang, T. Activation of acyl-coenzyme A:cholesterol acyltransferase by cholesterol or by oxysterol in a cell-free system (1995), J. Biol. Chem., 270, 685-695.
[Uelmen 1995] Uelmen, P.J.; Oka, K.; Sullivan, M.; Chang, C.C.Y.; Chang, T.Y.; Chan, L. Tissue-specific expression and cholesterol regulation of acylcoenzyme A:cholesterol acyltransferase (ACAT) in mice (1995), J. Biol. Chem., 270, 26192-26201.
[Yu 1996] Yu, C.; Kennedy, N.J.; Chang, C.C.Y.; Rothblatt, J.A. Molecular cloning and characterization of two isoforms of Saccharomyces cerevisiae acyl-CoA:sterol acyltransferase (1996), J. Biol. Chem., 271, 24157-24163.
[Bhuvaneswaran 1997] Bhuvaneswaran, C.; Synouri-Vrettakou, S.; Mitropoulos, K.A. Activation of acyl-CoA:cholesterol acyltransferase in rat liver microsomes by 25-hydroxycholesterol (1997), Biochem. Pharmacol., 53, 27-34.
[Kerkhoff 1997] Kerkhoff, C.; Beuck, M.; Threige-Rasmussen, J.; Spener, F.; Knudsen, J.; Schmitz, G. Acyl-CoA binding protein (ACBP) regulates acyl-CoA:cholesterol acyltransferase (ACAT) in human mononuclear phagocytes (1997), Biochim. Biophys. Acta, 1346, 163-172.
[Chang 1997] Chang, T.Y.; Chang, C.C.Y.; Cheng, D. Acyl-coenzyme A:cholesterol acyltransferase (1997), Annu. Rev. Biochem., 66, 613-638.
[Matsuda 1998] Matsuda, H.; Hakamata, H.; Kawasaki, T.; Sakashita, N.; Miyazaki, A.; Takahashi, K.; Shichiri, M.; Horiuchi, S. Molecular cloning, functional expression and tissue distribution of rat acyl-coenzyme A:cholesterol acyltransferase (1998), Biochim. Biophys. Acta, 1391, 193-203.
[Anderson 1998] Anderson, R.A.; Joyce, C.; Davis, M.; Reagan, J.W.; Clark, M.; Shelness, G.S.; Rudel, L.L. Identification of a form of acyl-CoA:cholesterol acyltransferase specific to liver and intestine in nonhuman primates (1998), J. Biol. Chem., 273, 26747-26754.
[Vajda 1999] Vajda, K.; Ferguson, M.W.J.; Shand, J.H.; Noble, R.C.; Speake, B.K. Activities of acyl-CoA:cholesterol acyltransferase and cholesteryl ester hydrolase in the yolk sac membrane of the alligator (Alligator mississippiensis) embryo (1999), Comp. Biochem. Physiol. B, 122, 301-307.
[Lee 2000] Lee, R.G.; Willingham, M.C.; Davis, M.A.; Skinner, K.A.; Rudel, L.L. Differential expression of ACAT1 and ACAT2 among cells within liver, intestine, kidney, and adrenal of nonhuman primates (2000), J. Lipid Res., 41, 1991-2001.
[Lu 2002] Lu, X.; Lin, S.; Chang, C.C.Y.; Chang, T. Mutant acyl-coenzyme A: cholesterol acyltransferase 1 devoid of cysteine residues remains catalytically active (2002), J. Biol. Chem., 277, 711-718.
[Yu 2002] Yu, C.; Zhang, Y.; Lu, X.; Chen, J.; Chang, C.C.Y.; Chang, T. Role of the N-terminal hydrophilic domain of acyl-coenzyme A:cholesterol acyltransferase 1 on the enzymes's quaternary structure and catalytic efficiency (2002), Biochemistry, 41, 3762-3769.
[Kim 2004] Kim, K.Y.; Shin, Y.K.; Park, J.C.; Kim, J.H.; Yang, H.; Han, D.M.; Paik, Y.K. Molecular cloning and biochemical characterization of Candida albicans acyl-CoA:sterol acyltransferase, a potential target of antifungal agents (2004), Biochem. Biophys. Res. Commun., 319, 911-919.
[Liu 2005] Liu, J.; Chang, C.C.; Westover, E.J.; Covey, D.F.; Chang, T.Y. Investigating the allosterism of acyl coenzyme A: cholesterol acyltransferase (ACAT) by using various sterols: in vitro and intact cell studies (2005), Biochem. J., 391, 389-397.
[Zhang 2003] Zhang, Y.; Yu, C.; Liu, J.; Spencer, T.A.; Chang, C.C.; Chang, T.Y. Cholesterol is superior to 7-ketocholesterol or 7 alpha-hydroxycholesterol as an allosteric activator for acyl-coenzyme A:cholesterol acyltransferase 1 (2003), J. Biol. Chem., 278, 11642-11647.
[Temel 2003] Temel, R.E.; Gebre, A.K.; Parks, J.S.; Rudel, L.L. Compared with acyl-CoA:cholesterol O-acyltransferase (ACAT) 1 and lecithin:cholesterol acyltransferase, ACAT2 displays the greatest capacity to differentiate cholesterol from sitosterol (2003), J. Biol. Chem., 278, 47594-47601.
[Gelain 2006] Gelain, A.; Barlocco, D.; Kwon, B.M.; Jeong, T.S.; Im, K.R.; Legnani, L.; Toma, L. 3-Heptylamino-5-phenylpyridazine derivatives as analogues of acyl-CoA: cholesterol acyltransferase inhibitors containing the N-heptyl-N-arylureidic moiety (2006), Arch. Pharm., 339, 645-651.
[Im 2006] Im, K.R.; Jeong, T.S.; Kwon, B.M.; Baek, N.I.; Kim, S.H.; Kim, D.K. Acyl-CoA: cholesterol acyltransferase inhibitors from Ilex macropoda (2006), Arch. Pharm. Res., 29, 191-194.
[Bell 2006] Bell, T.A.; Brown, J.M.; Graham, M.J.; Lemonidis, K.M.; Crooke, R.M.; Rudel, L.L. Liver-specific inhibition of acyl-coenzyme A:cholesterol acyltransferase 2 with antisense oligonucleotides limits atherosclerosis development in apolipoprotein B100-only low-density lipoprotein receptor-/- mice (2006), Arterioscler. Thromb. Vasc. Biol., 26, 1814-1820.
[Suguro 2006] Suguro, T.; Watanabe, T.; Kanome, T.; Kodate, S.; Hirano, T.; Miyazaki, A.; Adachi, M. Serotonin acts as an up-regulator of acyl-coenzyme A:cholesterol acyltransferase-1 in human monocyte-macrophages (2006), Atherosclerosis, 186, 275-281.
[Song 2006] Song, B.L.; Wang, C.H.; Yao, X.M.; Yang, L.; Zhang, W.J.; Wang, Z.Z.; Zhao, X.N.; Yang, J.B.; Qi, W.; Yang, X.Y.; Inoue, K.; Lin, Z.X.; Zhang, H.Z.; Kodama, T.; Chang, C.C.; Liu, Y.K.; Chang, T.Y.; Li, B.L. Human acyl-CoA:cholesterol acyltransferase 2 gene expression in intestinal Caco-2 cells and in hepatocellular carcinoma (2006), Biochem. J., 394, 617-626.
[Park 2007] Park, Y.D.; Lee, W.S.; An, S.; Jeong, T.S. Human acyl-CoA: cholesterol acyltransferase inhibitory activities of aliphatic acid amides from Zanthoxylum piperitum DC (2007), Biol. Pharm. Bull., 30, 205-207.
[Benfatti 2007] Benfatti, F.; Cardillo, G.; Gentilucci, L.; Tolomelli, A. Synthesis and biological evaluation of unprecedented classes of spiro-beta-lactams and azido-beta-lactams as acyl-CoA:cholesterol acyltransferase inhibitors (2007), Bioorg. Med. Chem. Lett., 17, 1946-1950.
[An 2006] An, S.; Cho, K.H.; Lee, W.S.; Lee, J.O.; Paik, Y.K.; Jeong, T.S. A critical role for the histidine residues in the catalytic function of acyl-CoA:cholesterol acyltransferase catalysis: evidence for catalytic difference between ACAT1 and ACAT2 (2006), FEBS Lett., 580, 2741-2749.
[Ohshiro 2007] Ohshiro, T.; Rudel, L.L.; Omura, S.; Tomoda, H. Selectivity of microbial acyl-CoA: cholesterol acyltransferase inhibitors toward isozymes (2007), J. Antibiot., 60, 43-51.
[Song 2008] Song, M.C.; Yang, H.J.; Jeong, T.S.; Kim, K.T.; Baek, N.I. Heterocyclic compounds from Chrysanthemum coronarium L. and their inhibitory activity on hACAT-1, hACAT-2, and LDL-oxidation (2008), Arch. Pharm. Res., 31, 573-578.
[Fujiwara 2007] Fujiwara, Y.; Kiyota, N.; Hori, M.; Matsushita, S.; Iijima, Y.; Aoki, K.; Shibata, D.; Takeya, M.; Ikeda, T.; Nohara, T.; Nagai, R. Esculeogenin A, a new tomato sapogenol, ameliorates hyperlipidemia and atherosclerosis in ApoE-deficient mice by inhibiting ACAT (2007), Arterioscler. Thromb. Vasc. Biol., 27, 2400-2406.
[Parini 2008] Parini, P.; Gustafsson, U.; Davis, M.A.; Larsson, L.; Einarsson, C.; Wilson, M.; Rudling, M.; Tomoda, H.; Omura, S.; Sahlin, S.; Angelin, B.; Rudel, L.L.; Eriksson, M. Cholesterol synthesis inhibition elicits an integrated molecular response in human livers including decreased ACAT2 (2008), Arterioscler. Thromb. Vasc. Biol., 28, 1200-1206.
[Terasaka 2007] Terasaka, N.; Miyazaki, A.; Kasanuki, N.; Ito, K.; Ubukata, N.; Koieyama, T.; Kitayama, K.; Tanimoto, T.; Maeda, N.; Inaba, T. ACAT inhibitor pactimibe sulfate (CS-505) reduces and stabilizes atherosclerotic lesions by cholesterol-lowering and direct effects in apolipoprotein E-deficient mice (2007), Atherosclerosis, 190, 239-247.
[Ikenoya 2007] Ikenoya, M.; Yoshinaka, Y.; Kobayashi, H.; Kawamine, K.; Shibuya, K.; Sato, F.; Sawanobori, K.; Watanabe, T.; Miyazaki, A. A selective ACAT-1 inhibitor, K-604, suppresses fatty streak lesions in fat-fed hamsters without affecting plasma cholesterol levels (2007), Atherosclerosis, 191, 290-297.
[Pramfalk 2007] Pramfalk, C.; Angelin, B.; Eriksson, M.; Parini, P. Cholesterol regulates ACAT2 gene expression and enzyme activity in human hepatoma cells (2007), Biochem. Biophys. Res. Commun., 364, 402-409.
[An 2007] An, S.; Park, Y.; Paik, Y.; Jeong, T.; Lee, W.S. Human ACAT inhibitory effects of shikonin derivatives from Lithospermum erythrorhizon (2007), Bioorg. Med. Chem. Lett., 17, 1112-1116.
[Kitamura 2007] Kitamura, A.; Imai, S.; Yabuki, M.; Komuro, S. The new acyl-CoA cholesterol acyltransferase inhibitor SMP-797 does not interact with statins via OATP1B1 in human cryopreserved hepatocytes and oocytes expressing systems (2007), Biopharm. Drug Dispos., 28, 517-525.
[Lee 2008] Lee, J.H.; Ryu, Y.B.; Lee, B.W.; Kim, J.H.; Lee, W.S.; Park, Y.; Jeong, T.; Park, K.H. Human acyl-CoA:cholesterol acyltransferase (hACAT) inhibitory activities of triterpenoids from roots of Glycine max (L.) merr (2008), Bull. Korean Chem. Soc., 29, 615-619.
[Hans 2008] Hans, C.P.; Zerfaoui, M.; Naura, A.S.; Catling, A.; Boulares, A.H. Differential effects of PARP inhibition on vascular cell survival and ACAT-1 expression favouring atherosclerotic plaque stability (2008), Cardiovasc. Res., 78, 429-439.
[Adameova 2007] Adameova, A.; Ravingerova, T.; Svec, P.; Faberova, V.; Kuzelova, M. The myocardial infarct size-limiting and antiarrhythmic effects of acyl-CoA:cholesterol acyltransferase inhibitor VULM 1457 protect the hearts of diabetic-hypercholesterolaemic rats against ischaemia/reperfusion injury both in vitro and in vivo (2007), Eur. J. Pharmacol., 576, 114-121.
[An 2008] An, S.; Jang, Y.S.; Park, J.S.; Kwon, B.M.; Paik, Y.K.; Jeong, T.S. Inhibition of acyl-coenzyme A:cholesterol acyltransferase stimulates cholesterol efflux from macrophages and stimulates farnesoid X receptor in hepatocytes (2008), Exp. Mol. Med., 40, 407-417.
[Vojtassakova 2007] Vojtassakova, E.; Synekova, M.; Tazka, D.; Matyas, S.; Hozova, R.; Sadlonova, I.; Svec, P. Effect of VULM 1457, an ACAT inhibitor, on serum lipid levels and on real time red blood cell flow in diabetic and non-diabetic hamsters fed high cholesterol-lipid diet (2007), Gen. Physiol. Biophys., 26, 254-259.
[Das 2008a] Das, A.; Davis, M.A.; Tomoda, H.; Omura, S.; Rudel, L.L. Identification of the interaction site within acyl-CoA:cholesterol acyltransferase 2 for the isoform-specific inhibitor pyripyropene A (2008), J. Biol. Chem., 283, 10453-10460.
[Choi 2007] Choi, J.H.; Rho, M.; Lee, S.W.; Kwon, O.E.; Park, H.R.; Kang, J.Y.; Lee, S.H.; Lee, H.S.; Bae, K.H.; Kim, Y.K. Glabrol, an acyl-coenzyme A: cholesterol acyltransferase inhibitor from licorice roots (2007), J. Ethnopharmacol., 110, 563-566.
[He 2007] He, P.; Cheng, B.; Wang, Y.; Wang, H. Effect of tumor necrosis factor-alpha on acyl coenzyme A: cholesteryl acyltransferase activity and ACAT1 gene expression in THP-1 macrophages (2007), J. Huazhong Univ. Sci. Technol. Med. Sci., 27, 170-172.
[Das 2008b] Das, A.; Davis, M.A.; Rudel, L.L. Identification of putative active site residues of ACAT enzymes (2008), J. Lipid Res., 49, 1770-1781.
[Takahashi 2008] Takahashi, K.; Kasai, M.; Ohta, M.; Shoji, Y.; Kunishiro, K.; Kanda, M.; Kurahashi, K.; Shirahase, H. Novel indoline-based acyl-CoA:cholesterol acyltransferase inhibitor with antiperoxidative activity: improvement of physicochemical properties and biological activities by introduction of carboxylic acid (2008), J. Med. Chem., 51, 4823-4833.
[Miike 2008] Miike, T.; Shirahase, H.; Jino, H.; Kunishiro, K.; Kanda, M.; Kurahashi, K. Effects of an anti-oxidative ACAT inhibitor on apoptosis/necrosis and cholesterol accumulation under oxidative stress in THP-1 cell-derived foam cells (2008), Life Sci., 82, 79-84.
[Rho 2007] Rho, M.; Lee, S.W.; Park, H.R.; Choi, J.; Kang, J.Y.; Kim, K.; Lee, H.S.; Kim, Y.K. ACAT inhibition of alkamides identified in the fruits of Piper nigrum (2007), Phytochemistry, 68, 899-903.
[Chen 2009] Chen, L.; Lafond, J.; Pelletier, R.M. A novel technical approach for the measurement of individual ACAT-1 and ACAT-2 enzymatic activity in the testis (2009), Methods Mol. Biol., 550, 169-177.
[Antalis 2009] Antalis, C.J.; Arnold, T.; Lee, B.; Buhman, K.K.; Siddiqui, R.A. Docosahexaenoic acid is a substrate for ACAT1 and inhibits cholesteryl ester formation from oleic acid in MCF-10A cells (2009), Prostaglandins Leukot. Essent. Fatty Acids, 80, 165-171.
[Chang 2010] Chang, C.C.; Miyazaki, A.; Dong, R.; Kheirollah, A.; Yu, C.; Geng, Y.; Higgs, H.N.; Chang, T.Y. Purification of recombinant acyl-coenzyme A:cholesterol acyltransferase 1 (ACAT1) from H293 cells and binding studies between the enzyme and substrates using difference intrinsic fluorescence spectroscopy (2010), Biochemistry, 49, 9957-9963.
[Ohta 2010] Ohta, M.; Takahashi, K.; Kasai, M.; Shoji, Y.; Kunishiro, K.; Miike, T.; Kanda, M.; Mukai, C.; Shirahase, H. Novel tetrahydroisoquinoline derivatives with inhibitory activities against acyl-CoA: cholesterol acyltransferase and lipid peroxidation (2010), Chem. Pharm. Bull., 58, 1066-1076.
[Rogers 2012] Rogers, M.A.; Liu, J.; Kushnir, M.M.; Bryleva, E.; Rockwood, A.L.; Meikle, A.W.; Shapiro, D.; Vaisman, B.L.; Remaley, A.T.; Chang, C.C.; Chang, T.Y. Cellular pregnenolone esterification by acyl-CoA:cholesterol acyltransferase (2012), J. Biol. Chem., 287, 17483-17492.
[Ohtawa 2013a] Ohtawa, M.; Yamazaki, H.; Ohte, S.; Matsuda, D.; Ohshiro, T.; Rudel, L.L.; Omura, S.; Tomoda, H.; Nagamitsu, T. Synthesis and structure-activity relationship of pyripyropene A derivatives as potent and selective acyl-CoA:cholesterol acyltransferase 2 (ACAT2) inhibitors: part 1 (2013), Bioorg. Med. Chem. Lett., 23, 1285-1287.
[Ohtawa 2013b] Ohtawa, M.; Yamazaki, H.; Matsuda, D.; Ohshiro, T.; Rudel, L.L.; Omura, S.; Tomoda, H.; Nagamitsu, T. Synthesis and structure-activity relationship of pyripyropene A derivatives as potent and selective acyl-CoA:cholesterol acyltransferase 2 (ACAT2) inhibitors: part 2 (2013), Bioorg. Med. Chem. Lett., 23, 2659-2662.
[Ohtawa 2013c] Ohtawa, M.; Yamazaki, H.; Ohte, S.; Matsuda, D.; Ohshiro, T.; Rudel, L.L.; Omura, S.; Tomoda, H.; Nagamitsu, T. Synthesis and structure-activity relationship of pyripyropene A derivatives as potent and selective acyl-CoA:cholesterol acyltransferase 2 (ACAT2) inhibitors: part 3 (2013), Bioorg. Med. Chem. Lett., 23, 3798-3801.
[Zhang 2014] Zhang, J.; Sawyer, J.K.; Marshall, S.M.; Kelley, K.L.; Davis, M.A.; Wilson, M.D.; Brown, J.M.; Rudel, L.L. Cholesterol esters (CE) derived from hepatic sterol O-acyltransferase 2 (SOAT2) are associated with more atherosclerosis than CE from intestinal SOAT2 (2014), Circ. Res., 115, 826-833.
[Tomita 2014] Tomita, K.; Teratani, T.; Suzuki, T.; Shimizu, M.; Sato, H.; Narimatsu, K.; Usui, S.; Furuhashi, H.; Kimura, A.; Nishiyama, K.; Maejima, T.; Okada, Y.; Kurihara, C.; Shimamura, K.; Ebinuma, H.; Saito, H.; Yokoyama, H.; Watanabe, C.; Komoto, S.; Nagao, S.; Sugiyama, K.; Aosasa, S.; Hatsuse, K.; Yamamoto, J.; Hibi, T.; Miura, S.; Hokari, R.; Kanai, T. Acyl-CoA:cholesterol acyltransferase 1 mediates liver fibrosis by regulating free cholesterol accumulation in hepatic stellate cells (2014), J. Hepatol., 61, 98-106.
[Rogers 2015] Rogers, M.A.; Liu, J.; Song, B.L.; Li, B.L.; Chang, C.C.; Chang, T.Y. Acyl-CoA:cholesterol acyltransferases (ACATs/SOATs): enzymes with multiple sterols as substrates and as activators (2015), J. Steroid Biochem. Mol. Biol., 151, 102-107.
[Warrier 2016] Warrier, M.; Zhang, J.; Bura, K.; Kelley, K.; Wilson, M.D.; Rudel, L.L.; Brown, J.M. Sterol O-acyltransferase 2-driven cholesterol esterification opposes liver X receptor-stimulated fecal neutral sterol loss (2016), Lipids, 51, 151-157.
[Zhan 2015] Zhan, Y.; Zhang, X.W.; Xiong, Y.; Li, B.L.; Nan, F.J. Design and synthesis of simple, yet potent and selective non-ring-A pyripyropene A-based inhibitors of acyl-coenzyme A: cholesterol acyltransferase 2 (ACAT2) (2015), Org. Biomol. Chem., 14, 747-751.
[Lopez 2018] Lopez, A.M.; Jones, R.D.; Repa, J.J.; Turley, S.D. Niemann-Pick C1-deficient mice lacking sterol O-acyltransferase 2 have less hepatic cholesterol entrapment and improved liver function (2018), Am. J. Physiol. Gastrointest. Liver Physiol., 315, G454-G463 .
[Iwasaki 2017] Iwasaki, A.; Tadenuma, T.; Sumimoto, S.; Ohshiro, T.; Ozaki, K.; Kobayashi, K.; Teruya, T.; Tomoda, H.; Suenaga, K. Biseokeaniamides A, B, and C, sterol O-Acyltransferase inhibitors from an Okeania sp. marine cyanobacterium (2017), J. Nat. Prod., 80, 1161-1166 .
[Ohshiro 2017] Ohshiro, T.; Kobayashi, K.; Ohba, M.; Matsuda, D.; Rudel, L.L.; Takahashi, T.; Doi, T.; Tomoda, H. Selective inhibition of sterolO-acyltransferase 1 isozyme by beauveriolide III in intact cells (2017), Sci. Rep., 7, 4163 .